PLA2G4A (Homo sapiens): relations recorded in Recon X
Pathway Commons derived these pairs by rule from the database's reactions. Any PMIDs belong to those reactions, and may not test the pair.

PLA2G4A catalyses a step that follows the step catalysed by LRAT [PMID 1503811, 9430701, 14596594, 15474300]; PLA2G2A [PMID 1904318, 2925608, 8083230, 9272153, 9417066, 9430701 and 13 more].
PLA2G4A controls consumption of lysophosphatidylcholine [PMID 9430701].
PLA2G4A controls production of choline alfoscerate [PMID 8083230, 9430701, 15944408, 19019078, 19501189, 20705608].